Reaction: 3 AH2 (MNXM1102421) + selenite (MNXM1157) = hydrogenselenide (MNXM1368697) + 3 A (MNXM35) + 3 H2O (WATER)
Not balanced or not checked.
Compounds:
- AH2 (MNXM1102421; seedM:cpd11610)
- selenite (MNXM1157; chebi:18212), O3Se, charge -2, SMILES O=[Se]([O-])[O-]
- hydrogenselenide (MNXM1368697; chebi:29317), HSe, charge -1, SMILES [H][Se-]
- A (MNXM35; chebi:13193), H4*, charge 0, SMILES [H][*]([H])([H])[H]
- H2O (WATER; mnx:WATER), H2O, charge 0, SMILES [H]O[H]

The same reaction in each source database:
- ModelSEED: 3 H2O + Selenide + 3 A = 2 H+ + Selenite + 3 AH2

Names: Hydrogen-selenide:(acceptor) oxidoreductase; R03597
EC numbers: 1.8.99.1 (Deleted entry)
Source identifiers: ModelSEED rxn11986
MetaNetX MNXR136775
